Reaction: S-(PGJ2)-glutathione = glutathione + prostaglandin J2
Mass and charge balanced.
Compounds:
- S-(PGJ2)-glutathione (MNXM1104837; biggM:CE6242), C30H45N3O10S, charge -2, SMILES CCCCC[C@H](O)/C=C/[C@H]1C(=O)CC(SC[C@@H](NC(=O)CC[C@@H]([NH3+])C(=O)[O-])C(=O)NCC(=O)[O-])[C@@H]1C/C=C\CCCC(=O)[O-]
- glutathione (MNXM490899; chebi:57925), C10H16N3O6S, charge -1, SMILES [NH3+][C@@H](CCC(=O)N[C@@H](CS)C(=O)NCC(=O)[O-])C(=O)[O-]
- prostaglandin J2 (MNXM7704; chebi:133396), C20H29O4, charge -1, SMILES CCCCC[C@H](O)/C=C/[C@H]1C(=O)C=C[C@@H]1C/C=C\CCCC(=O)[O-]

The same reaction in each source database:
- BiGG: S-(PGJ2)-glutathione = Reduced glutathione + Prostaglandin J2

Names: RE3533

Source identifiers: BiGG RE3533C, BiGG RE3533M, BiGG RE3533R
MetaNetX MNXR103951
